Phenylalanine metabolism; rn00643 Styrene degradation; rn01120 Microbial metabolism in diverse environments in Acinetobacter baumannii ATCC 19606 = CIP 70.34 = JCM 6841
Subsystem of Curated model of A. baumannii ATCC 19606 (BioModels MODEL2406250008), a genome-scale metabolic model of Acinetobacter baumannii ATCC 19606 = CIP 70.34 = JCM 6841. It holds 1 reaction and 2 genes.

1. 2-phenylacetamide amidohydrolase, EC 3.5.1.4
   2-Phenylacetamide + H2O ⇌ Phenylacetic acid + Ammonia  (cytoplasm)
   Genes: PROKKA_02766 or PROKKA_03618